Purine and Pyrimidine Biosynthesis in Cricetulus griseus
Subsystem of iCHOv1_DG44, a genome-scale metabolic model of Cricetulus griseus. It holds 19 reactions and 16 genes.
The model file names no subsystems; reactions are grouped by the subsystem or pathway that their identifiers have in BiGG, VMH, KEGG or MetaCyc, so a group may be only a fragment of its pathway.

reaction | equation | compartment | EC | gene rule | PMID
CTPS2: CTP synthase (glutamine) | ATP + L-Glutamine + H2O + UTP -> ADP + CTP + L-Glutamate + 2 H+ + Phosphate | cytosol | 6.3.4.2 | Ctps2 or Ctps1 | -
DHORTS: Dihydroorotase | (S)-Dihydroorotate + H2O <-> N-Carbamoyl-L-aspartate + H+ | cytosol | 3.5.2.3 | Cad | -
ASPCT: Aspartate carbamoyltransferase | L-Aspartate + Carbamoyl phosphate <-> N-Carbamoyl-L-aspartate + H+ + Phosphate | cytosol | 2.1.3.2 | Cad | -
OMPDC: Orotidine-5'-phosphate decarboxylase | H+ + Orotidine 5'-phosphate -> CO2 + UMP | cytosol | 4.1.1.23 | Umps | -
ORPT: Orotate phosphoribosyltransferase | Orotidine 5'-phosphate + Diphosphate <-> Orotate + 5-Phospho-alpha-D-ribose 1-diphosphate | cytosol | 2.4.2.10 | Umps | -
GLUPRT: Glutamine phosphoribosyldiphosphate amidotransferase | L-Glutamine + H2O + 5-Phospho-alpha-D-ribose 1-diphosphate -> L-Glutamate + Diphosphate + 5-Phospho-beta-D-ribosylamine | cytosol | 2.4.2.14 | Ppat | -
PRAGSr: Phosphoribosylglycinamide synthase | ATP + Glycine + 5-Phospho-beta-D-ribosylamine <-> ADP + N1-(5-Phospho-D-ribosyl)glycinamide + H+ + Phosphate | cytosol | 6.3.4.13 | Gart | -
GARFT: Phosphoribosylglycinamide formyltransferase | 10-Formyltetrahydrofolate + N1-(5-Phospho-D-ribosyl)glycinamide <-> N2-Formyl-N1-(5-phospho-D-ribosyl)glycinamide + H+ + 5,6,7,8-Tetrahydrofolate | cytosol | 2.1.2.2 | Gart | -
PRFGS: Phosphoribosylformylglycinamidine synthase | ATP + N2-Formyl-N1-(5-phospho-D-ribosyl)glycinamide + L-Glutamine + H2O -> ADP + 2-(Formamido)-N1-(5-phospho-D-ribosyl)acetamidine + L-Glutamate + H+ + Phosphate | cytosol | 6.3.5.3 | Pfas | -
PRAIS: Phosphoribosylaminoimidazole synthase | ATP + 2-(Formamido)-N1-(5-phospho-D-ribosyl)acetamidine -> ADP + 5-amino-1-(5-phospho-D-ribosyl)imidazole + 2 H+ + Phosphate | cytosol | 6.3.3.1 | Gart | -
AICART: Phosphoribosylaminoimidazolecarboxamide formyltransferase | 10-Formyltetrahydrofolate + 5-Amino-1-(5-Phospho-D-ribosyl)imidazole-4-carboxamide <-> 5-Formamido-1-(5-phospho-D-ribosyl)imidazole-4-carboxamide + 5,6,7,8-Tetrahydrofolate | cytosol | 2.1.2.3 | Atic | -
IMPC: IMP cyclohydrolase | 5-Formamido-1-(5-phospho-D-ribosyl)imidazole-4-carboxamide -> H2O + IMP | cytosol | 2.1.2.3, 3.5.4.10 | Atic | -
ADSS: Adenylosuccinate synthase | L-Aspartate + GTP + IMP -> N6-(1,2-Dicarboxyethyl)-AMP + GDP + 2 H+ + Phosphate | cytosol | 6.3.4.4 | Adss2 or Adss1 | -
ADSL1r: Adenylsuccinate lyase | N6-(1,2-Dicarboxyethyl)-AMP -> AMP + Fumarate | cytosol | 4.3.2.2 | Adsl | -
IMPD: IMP dehydrogenase | H2O + IMP + NAD+ -> H+ + NADH + Xanthosine 5'-phosphate | cytosol | 1.1.1.205 | Impdh1 or Impdh2 | -
GMPS: GMP synthase | ATP + Ammonium + Xanthosine 5'-phosphate -> AMP + GMP + 2 H+ + Diphosphate | cytosol | 6.3.5.2 | - | -
GMPR: GMP reductase | GMP + 2 H+ + NADPH -> IMP + NADP+ + Ammonium | cytosol | 1.7.1.7 | Gmpr2 or Gmpr | -
PRASCSi: Phosphoribosylaminoimidazolesuccinocarboxamide synthase | 5-amino-1-(5-phospho-D-ribosyl)imidazole-4-carboxylate + L-Aspartate + ATP <-> (S)-2-[5-Amino-1-(5-phospho-D-ribosyl)imidazole-4-carboxamido]succinate + ADP + H+ + Phosphate | cytosol | 6.3.2.6 | Paics | -
ADSL2r: Adenylosuccinate lyase | (S)-2-[5-Amino-1-(5-phospho-D-ribosyl)imidazole-4-carboxamido]succinate -> 5-Amino-1-(5-Phospho-D-ribosyl)imidazole-4-carboxamide + Fumarate | cytosol | 4.3.2.2 | Adsl | -

Genes: Ctps2, Ctps1, Adss2, Adss1, Cad, Adsl, Atic, Gart, Ppat, Gmpr2, Gmpr, Umps, Impdh1, Impdh2, Paics, Pfas